EC 3.7.1.1: oxaloacetase (BRENDA)
Reaction: oxaloacetate + H2O = oxalate + acetate
Class: Hydrolases > Acting on carbon-carbon bonds > In ketonic substances
Synonyms: oxalacetase, oxalacetic hydrolase, oxaloacetate acethylhydrolase, OAH, oxaloacetase, OXA, (2R,3S)-dimethylmalate lyase, oxaloacetate hydrolase, oxaloacetate acetylhydrolase, OAH-active petal death protein, DMML, An07g08390, oxalacetate acetylhydrolase, OAH-like protein, FpOAH, BbOAH
BRENDA pathways: oxalate biosynthesis
MetaCyc pathways: nicotinate degradation III; oxalate biosynthesis
KEGG pathways: Microbial metabolism in diverse environments; Nicotinate and nicotinamide metabolism

Pedersen, H.; Hjort, C.; Nielsen, J. Cloning and characterization of oah, the gene encoding oxaloacetate hydrolase in Aspergillus niger (2000), Mol. Gen. Genet., 263, 281-286.
Organisms: Aspergillus niger
Protein: inducible enzyme, expressed only at pH values higher than 4.0
Natural substrates and products: oxaloacetate + H2O -> oxalate + acetate (could be involved in pathogenesis and keeping pH low in vicinity of the fungus)
KM: 0.004 mM for Mn2+
Specific activity: 56 µmol/min/mg
Subunits: oligomer (10-12 * 39000, SDS-PAGE)
Molecular weight: 39000 Da (10-12 * 39000, SDS-PAGE); 360000-440000 Da (two major bands, native PAGE)
pH optimum: 7
Temperature optimum: 45 °C
Storage: 4°C, 50 mM Tris-HCL, pH 7.5, 2 mM MnCl2, 20 mM DTT 5% sucrose, 7 days
Cloning: cloned by inverse PCR into Escherichia coli
Purification: Phenyl Sepharose, Q-Sepharose

Ruijter, G.J.G.; van de Vondervoort, P.J.I.; Visser, J. Oxalic acid production by Aspergillus niger: an oxalate-non-producing mutant produces citric acid at pH 5 and in the presence of manganese (1999), Microbiology, 145, 2569-2576.
Organisms: Aspergillus niger
Natural substrates and products: oxaloacetate + H2O -> oxalate + acetate
Metals and ions: Mn2+ (maximal activity at 0.2 mM Mn2+)
Inhibitors (-): oxalate (competitive inhibition)
KM: 0.17 mM for oxaloacetate
Specific activity: 58 µmol/min/mg (partially purified enzyme)
Localisation: cytoplasm
Molecular weight: 250000 Da (gel filtration)
pH optimum: 7.6 (in imidazol buffer)
pH range: 5-9 (in MES, piperazine-N,N'-bis(2-ethansulfonic acid), Tris and triethanolamine)
Purification: Phenyl Sepharose, Q-Sepharose

Houck, D.R.; Inamine, E. Oxalic acid biosynthesis and oxalacetate acetylhydrolase activity in Streptomyces cattleya (1987), Arch. Biochem. Biophys., 259, 58-65.
Organisms: Cryphonectria parasitica, Streptomyces cattleya
Natural substrates and products: oxaloacetate + H2O -> oxalate + acetate [Cryphonectria parasitica, Streptomyces cattleya]
Metals and ions: Mn2+ (activity strictly depending on Mn2+) [Streptomyces cattleya]
KM: 1-2 mM for oxaloacetate [Streptomyces cattleya]
Specific activity: 0.2 µmol/min/mg [Cryphonectria parasitica, Streptomyces cattleya]
pH range: 7-9 [Streptomyces cattleya]
pH stability: 6.8 (loss of activity below) [Streptomyces cattleya]

Muller, H.M. Utilization of gluconate by Aspergillus niger. II. Enzymes of degradation pathways and main end products (1986), Zentralbl. Mikrobiol., 141, 461-469.
Organisms: Aspergillus niger

Lenz, H.; Wunderwald, P.; Eggerer, H. Partial purification and some properties of oxalacetase from Aspergillus niger (1976), Eur. J. Biochem., 65, 225-236.
Organisms: Aspergillus niger
Reaction and mechanism: oxaloacetate + H2O = oxalate + acetate (unknown mechanism)
Natural substrates and products: oxaloacetate + H2O -> oxalate + acetate
Substrates and products: oxaloacetate + H2O <=> oxalate + acetate (hydrolysis of oxaloacetate strongly preferred)
Metals and ions: Mn2+
KM: 0.021 mM for Mn2+; 0.22 mM for oxaloacetate
Molecular weight: 420000 Da (zonal centrifugation)
Stability: unstable if Mn2+ concentration is low
Storage: -18°C, lyophilized, 3 months

Muller, H.M. Oxalate accumulation from citrate by Aspergillus niger. I. Biosynthesis of oxalate from its ultimate precursor (1975), Arch. Microbiol., 103, 185-189.
Organisms: Aspergillus niger

Maxwell, D.P. Oxalate formation in Whetzelinia sclerotiorum by oxalacetate acetylhydrolase (1973), Physiol. Plant Pathol., 3, 279-288.
Organisms: Sclerotinia sclerotiorum
Natural substrates and products: oxaloacetate + H2O -> oxalate + acetate

Hayaishi, O.; Shimazono, H.; Katagiri, M.; Saito, Y. Enzymatic formation of oxalate and acetate from oxaloacetate (1956), J. Am. Chem. Soc., 78, 5126-5127.
Organisms: Aspergillus niger
Metals and ions: Mn2+

Yoon, J.; Hattori, T.; Shimada, M. A metabolic role of the glyoxylate and tricarboxylic acid cycles for development of the copper-tolerant brown-rot fungus Fomitopsis palustris (2002), FEMS Microbiol. Lett., 217, 9-14.
Organisms: Fomitopsis palustris
Protein: brown-rot fungus
Substrates and products: oxaloacetate + H2O => oxalate + acetate
Source tissue: fruit body; mycelium
Names used: OXA; oxaloacetase

Sexton, A.C.; Cozijnsen, A.J.; Keniry, A.; Jewell, E.; Love, C.G.; Batley, J.; Edwards, D.; Howlett, B.J. Comparison of transcription of multiple genes at three developmental stages of the plant pathogen Sclerotinia sclerotiorum (2006), FEMS Microbiol. Lett., 258, 150-160.
Organisms: Sclerotinia sclerotiorum
Source tissue: mycelium

Sakai, S.; Nishide, T.; Munir, E.; Baba, K.; Inui, H.; Nakano, Y.; Hattori, T.; Shimada, M. Subcellular localization of glyoxylate cycle key enzymes involved in oxalate biosynthesis of wood-destroying basidiomycete Fomitopsis palustris grown on glucose (2006), Microbiology, 152, 1857-1866.
Organisms: Fomitopsis palustris
Natural substrates and products: oxaloacetate + H2O -> oxalate + acetate
Substrates and products: oxaloacetate + H2O => oxalate + acetate
Specific activity: relative activity, supernatant fraction obtained from centrifugation at 3000 g 100%, supernatant at 20000 g 70%, pellet 10% activity
Localisation: cytosol
Source tissue: mycelium
Names used: OXA; oxaloacetate acetylhydrolase

Munir, E.; Yoon, J.J.; Tokimatsu, T.; Hattori, T.; Shimada, M. A physiological role for oxalic acid biosynthesis in the wood-rotting basidiomycete Fomitopsis palustris (2001), Proc. Natl. Acad. Sci. USA, 98, 11126-11130.
Organisms: Fomitopsis palustris
Protein: formerly Tyromyces palustris
Substrates and products: oxaloacetate + H2O -> oxalate + acetate
Specific activity: 0.3 µmol/min/mg (specific activity determined for fungus grown for 4 days on ammonium tartrate-containing medium)
Source tissue: mycelium
Names used: OXA; oxaloacetase

do Rio, M.C.; de Oliveira, B.V.; de Tomazella, D.P.; da Silva, J.A.; Pereira, G.A. Production of Calcium Oxalate Crystals by the Basidiomycete Moniliophthora perniciosa, the Causal Agent of Witches Broom Disease of Cacao (2008), Curr. Microbiol., 56, 363-370.
Organisms: Moniliophthora perniciosa FA553
Natural substrates and products: oxaloacetate + H2O -> oxalate + acetate
Source tissue: mycelium
Application: agriculture (oxalate production by Moniliophthora perniciosa may play a role in the Witches' Broom disease pathogenesis mechanism)
Names used: OAH; oxaloacetate acetylhydrolase

Han, Y.; Joosten, H.J.; Niu, W.; Zhao, Z.; Mariano, P.S.; McCalman, M.; van Kan, J.; Schaap, P.J.; Dunaway-Mariano, D. Oxaloacetate hydrolase, the C-C bond lyase of oxalate secreting fungi (2007), J. Biol. Chem., 282, 9581-9590.
Organisms: Aspergillus niger, Botrytis cinerea
Protein: Q7Z986 [Aspergillus niger]; OAHA (Q6PNM8) [Botrytis cinerea]
Natural substrates and products: oxaloacetate + H2O -> oxalate + acetate [Botrytis cinerea, Aspergillus niger]
Inhibitors (-): 3,3-difluorooxaloacetate [Aspergillus niger, Botrytis cinerea]
Ki: 0.000068 mM for 3,3-difluorooxaloacetate [Botrytis cinerea]
KM: 0.062 mM for oxaloacetate (cofactor Mg2+, buffer imidazole) [Botrytis cinerea]; 0.064 mM for oxaloacetate (cofactor Mg2+, buffer Hepes) [Botrytis cinerea]; 0.084 mM for oxaloacetate (cofactor Mg2+, buffer Tris) [Botrytis cinerea]; 0.24 mM for oxaloacetate (cofactor Mn2+, buffer imidazole) [Botrytis cinerea]
kcat: 0.35 s-1 for oxaloacetate (cofactor Ca2+, buffer imidazole) [Botrytis cinerea]; 9.5 s-1 for oxaloacetate (cofactor Mg2+, buffer Tris) [Botrytis cinerea]; 9.6 s-1 for oxaloacetate (cofactor Mg2+, buffer Hepes) [Botrytis cinerea]; 10.3 s-1 for oxaloacetate (cofactor Mg2+, buffer imidazole) [Botrytis cinerea]; 11.8 s-1 for oxaloacetate (cofactor Mg2+, buffer imidazole) [Botrytis cinerea]; 12.5 s-1 for oxaloacetate (cofactor Mg2+, buffer Hepes) [Botrytis cinerea]; 32 s-1 for oxaloacetate (cofactor Mn2+, buffer Hepes) [Botrytis cinerea]; 37 s-1 for oxaloacetate (cofactor Mn2+, buffer imidazole) [Botrytis cinerea]; 50 s-1 for oxaloacetate (cofactor Mn2+, buffer imidazole) [Botrytis cinerea]
Specific activity: 0.62 µmol/min/mg (cell extract) [Botrytis cinerea]; 4.6 µmol/min/mg (purification step ammonium sulfate precipitation) [Botrytis cinerea]; 15 µmol/min/mg (purification step DEAE-cellulose column) [Botrytis cinerea]; 20 µmol/min/mg (purification step butyl-Sepharose column) [Botrytis cinerea]
Subunits: the results are consistent with the existence of a monomer-dimer-tetramer equilibrium [Botrytis cinerea]
Molecular weight: 34360 Da (theoretical molecular mass) [Botrytis cinerea]; 35000 Da (determined by SDS-PAGE) [Botrytis cinerea]; 100000 Da (determined by gel filtration, indicative of a homotrimeric quaternary structure) [Botrytis cinerea]
pH optimum: 7.6 (oxaloacetate hydrolase assay) [Botrytis cinerea]
Temperature optimum: 25 °C (oxaloacetate hydrolase assay) [Botrytis cinerea]
Cloning: into the vector pGEM-T Easy for sequencing [Aspergillus niger]; into the vector pGEM-T Easy for sequencing, and into pET-3c for expression in Escherichia coli BL21DE3 cells [Botrytis cinerea]
Purification: by ammonium sulfate-induced protein precipitation, and by using of a DEAE-cellulose and a butyl-Sepharose column [Botrytis cinerea]
Application: food industry (oxalate toxicity is a concern for the commercial application of fungi in the food and drug industries) [Botrytis cinerea, Aspergillus niger]
Names used: OAH [Botrytis cinerea, Aspergillus niger]; oxaloacetate acetylhydrolase [Botrytis cinerea, Aspergillus niger]; oxaloacetate hydrolase [Botrytis cinerea, Aspergillus niger]

Joosten, H.J.; Han, Y.; Niu, W.; Vervoort, J.; Dunaway-Mariano, D.; Schaap, P.J. Identification of fungal oxaloacetate hydrolyase within the isocitrate lyase/PEP mutase enzyme superfamily using a sequence marker-based method (2008), Proteins, 70, 157-166.
Organisms: Botrytis cinerea, Dianthus caryophyllus
Protein: OAHA (Q6PNM8) [Botrytis cinerea]
Natural substrates and products: (2R,3S)-2,3-dimethylmalate -> pyruvate + propionic acid [Botrytis cinerea]
Substrates and products: (2R,3S)-2-ethyl-3-methylmalate + H2O -> ? [Dianthus caryophyllus]; oxaloacetate + H2O -> oxalate + acetate [Dianthus caryophyllus, Botrytis cinerea]
KM: 0.022 mM for (2R,3S)-2,3-dimethylmalate (mutant S260P) [Botrytis cinerea]; 0.054 mM for (2R,3S)-2,3-dimethylmalate (mutant S260A) [Botrytis cinerea]; 0.065 mM for oxaloacetate (wild-type protein) [Botrytis cinerea]; 0.13 mM for oxaloacetate (wild-type protein) [Dianthus caryophyllus]; 0.14 mM for (2R,3S)-2,3-dimethylmalate (wild-type protein) [Botrytis cinerea]; 0.15 mM for oxaloacetate (mutant S260P, trial 1) [Botrytis cinerea]; 0.22 mM for oxaloacetate (mutant S260P, trial 2) [Botrytis cinerea]; 0.53 mM for (2R,3S)-2-ethyl-3-methylmalate (wild-type protein) [Dianthus caryophyllus]; 0.56 mM for (2R,3S)-2-ethyl-3-methylmalate (mutant S257A) [Dianthus caryophyllus]; 0.66 mM for (2R,3S)-2-ethyl-3-methylmalate (mutant S257P) [Dianthus caryophyllus]; 0.7 mM for oxaloacetate (mutant S260A, trial 1) [Botrytis cinerea]; 0.84 mM for oxaloacetate (mutant S257P) [Dianthus caryophyllus]; 1.307 mM for oxaloacetate (mutant S260A, trial 2) [Botrytis cinerea]; 1.53 mM for oxaloacetate (mutant S257A) [Dianthus caryophyllus]; 2.6 mM for oxaloacetate (mutant S257T, trial 2) [Dianthus caryophyllus]; 3.6 mM for oxaloacetate (mutant S257T, trial 1) [Dianthus caryophyllus]; 7 mM for oxaloacetate (mutant S260T, trial 1) [Botrytis cinerea]; 7.7 mM for oxaloacetate (mutant S260T, trial 2) [Botrytis cinerea]
kcat: 0.0249 s-1 for (2R,3S)-2,3-dimethylmalate (mutant S260A) [Botrytis cinerea]; 0.0293 s-1 for (2R,3S)-2,3-dimethylmalate (wild-type protein) [Botrytis cinerea]; 0.074 s-1 for (2R,3S)-2,3-dimethylmalate (mutant S260P) [Botrytis cinerea]; 0.71 s-1 for oxaloacetate (mutant S260A, trial 2) [Botrytis cinerea]; 0.83 s-1 for oxaloacetate (mutant S260A, trial 1) [Botrytis cinerea]; 0.96 s-1 for oxaloacetate (mutant S260P, trial 1) [Botrytis cinerea]; 0.98 s-1 for oxaloacetate (mutant S260P, trial 2) [Botrytis cinerea]; 1.14 s-1 for oxaloacetate (mutant S257T, trial 1) [Dianthus caryophyllus]; 1.16 s-1 for oxaloacetate (mutant S257T, trial 2) [Dianthus caryophyllus]; 2.59 s-1 for oxaloacetate (mutant S260T, trial 1) [Botrytis cinerea]; 2.72 s-1 for oxaloacetate (wild-type protein) [Dianthus caryophyllus]; 2.91 s-1 for oxaloacetate (mutant S257A) [Dianthus caryophyllus]; 3.6 s-1 for oxaloacetate (mutant S260T, trial 2) [Botrytis cinerea]; 4.1 s-1 for oxaloacetate (mutant S257P) [Dianthus caryophyllus]; 5.4 s-1 for (2R,3S)-2-ethyl-3-methylmalate (mutant S257A) [Dianthus caryophyllus]; 8.3 s-1 for (2R,3S)-2-ethyl-3-methylmalate (mutant S257P) [Dianthus caryophyllus]; 8.4 s-1 for (2R,3S)-2-ethyl-3-methylmalate (wild-type protein) [Dianthus caryophyllus]; 17.4 s-1 for oxaloacetate (wild-type protein) [Botrytis cinerea]
pH optimum: 7.5 (activity assay) [Dianthus caryophyllus, Botrytis cinerea]
Temperature optimum: 25 °C (activity assay) [Dianthus caryophyllus, Botrytis cinerea]
Cloning: into the vector pET-3c [Dianthus caryophyllus, Botrytis cinerea]
Purification: proteins are purified to homogeneity [Dianthus caryophyllus, Botrytis cinerea]
Names used: OAH [Botrytis cinerea]; OAH-active petal death protein [Dianthus caryophyllus]; oxaloacetase [Botrytis cinerea]; oxaloacetate acetylhydrolase [Botrytis cinerea]; oxaloacetate hydrolase [Botrytis cinerea]

Narayanan, B.; Niu, W.; Joosten, H.J.; Li, Z.; Kuipers, R.K.; Schaap, P.J.; Dunaway-Mariano, D.; Herzberg, O. Structure and function of 2,3-dimethylmalate lyase, a PEP mutase/isocitrate lyase superfamily member (2009), J. Mol. Biol., 386, 486-503.
Organisms: Aspergillus niger
Substrates and products: oxaloacetate + H2O -> oxalate + acetate (DMML also possesses significant oxaloacetate acetyl hydrolase activity)
Metals and ions: Mg2+ (required for activity (5 mM))
Inhibitors (-): 3,3-difluoroxaloacetate (tight binding competitive inhibitor); (2R,3S)-isocitrate, (R)-malate, (S)-malate, and carboxyphosphoenolpyruvate are not inhibitors; oxalate (weak binding competitive inhibitor); Phosphonopyruvate
Ki: 0.0024 mM for Phosphonopyruvate (in 50 mM K+-HEPES (pH 7.5 and 25°C)); 0.0025 mM for 3,3-difluoroxaloacetate (in 50 mM K+-HEPES (pH 7.5 and 25°C)); 1.6 mM for oxalate (in 50 mM K+-HEPES (pH 7.5 and 25°C))
KM: 0.027 mM for oxaloacetate (mutant enzyme C124S, in 50 mM K+-HEPES (pH 7.5 and 25°C)); 0.22 mM for oxaloacetate (wild type enzyme, in 50 mM K+-HEPES (pH 7.5 and 25°C)); 0.234 mM for oxaloacetate (wild type enzyme, in 0.1 M imidazole (pH 7.6 and 25°C)); 1.11 mM for oxaloacetate (mutant enzyme P240S, in 50 mM K+-HEPES (pH 7.5 and 25°C)); 1.22 mM for oxaloacetate (mutant enzyme P240T, in 50 mM K+-HEPES (pH 7.5 and 25°C)); 20.14 mM for oxaloacetate (mutant enzyme C124A, in 50 mM K+-HEPES (pH 7.5 and 25°C))
kcat: 0.00001 s-1 for oxaloacetate (mutant enzyme Y44F, in 50 mM K+-HEPES (pH 7.5 and 25°C)); 0.081 s-1 for oxaloacetate (mutant enzyme C124S, in 50 mM K+-HEPES (pH 7.5 and 25°C)); 0.082 s-1 for oxaloacetate (mutant enzyme P240T, in 50 mM K+-HEPES (pH 7.5 and 25°C)); 0.125 s-1 for oxaloacetate (mutant enzyme C124A, in 50 mM K+-HEPES (pH 7.5 and 25°C)); 0.357 s-1 for oxaloacetate (mutant enzyme P240S, in 50 mM K+-HEPES (pH 7.5 and 25°C)); 0.48 s-1 for oxaloacetate (wild type enzyme, in 50 mM K+-HEPES (pH 7.5 and 25°C)); 0.505 s-1 for oxaloacetate (wild type enzyme, in 0.1 M imidazole (pH 7.6 and 25°C))
kcat/KM: 2 mM-1 s-1 for oxaloacetate (wild type enzyme, in 0.1 M imidazole (pH 7.6 and 25°C)); 2 mM-1 s-1 for oxaloacetate (wild type enzyme, in 50 mM K+-HEPES (pH7.5 and 25°C)); 70000 mM-1 s-1 for oxaloacetate (mutant enzyme P240T, in 50 mM K+-HEPES (pH 7.5 and 25°C)); 300000 mM-1 s-1 for oxaloacetate (mutant enzyme P240S, in 50 mM K+-HEPES (pH 7.5 and 25°C)); 900000 mM-1 s-1 for oxaloacetate (mutant enzyme C124A, in 50 mM K+-HEPES (pH 7.5 and 25°C)); 3000000 mM-1 s-1 for oxaloacetate (mutant enzyme C124S, in 50 mM K+-HEPES (pH 7.5 and 25°C))
Function: metabolism (DMML is a key enzyme in bacterial nicotinate catabolism)
Variants: C124A (the mutant shows decreased kcat compared to the wild type enzyme); C124S (the mutant shows decreased kcat compared to the wild type enzyme); D59A (the mutant shows decreased kcat compared to the wild type enzyme); D59S (the mutant shows decreased kcat compared to the wild type enzyme); P240S (the mutant shows decreased kcat compared to the wild type enzyme); P240T (the mutant shows decreased kcat compared to the wild type enzyme)
Subunits: homotetramer (4 * 32000, SDS-PAGE); homotetramer (4 * 31986, mass spectrometry); homotetramer (4 * 32117, calculated from amino acid sequence)
Molecular weight: 31986 Da (4 * 31986, mass spectrometry); 32000 Da (4 * 32000, SDS-PAGE); 32117 Da (4 * 32117, calculated from amino acid sequence); 110000 Da (gel filtration)
pH optimum: 7.5
pH range: 5-8
Crystal structure: DMML in complex with Mg2+ and in complex with Mg2+ and 3,3-difluorooxalacetate, hanging drop vapor diffusion method, using 0.2 M potassium thiocyanate, 0.1 M bis-Tris propane (pH 7.5), and 20k polyethylene glycol 3350, or using 14k polyethylene glycol 6000 and 0.1 M MES (pH 6.5)
Cloning: expressed in Escherichia coli BL21(DE3) cells
Purification: Q-Sepharose column chromatography, ammonium sulfate precipitation, butyl Sepharose column chromatography, and phenyl Sepharose column chromatography
Names used: (2R,3S)-dimethylmalate lyase; An07g08390; DMML

Gombert, A.K.; Veiga, T.; Puig-Martinez, M.; Lamboo, F.; Nijland, J.G.; Driessen, A.J.; Pronk, J.T.; Daran, J.M. Functional characterization of the oxaloacetase encoding gene and elimination of oxalate formation in the beta-lactam producer Penicillium chrysogenum (2011), Fungal Genet. Biol., 48, 831-839.
Organisms: no activity in Saccharomyces cerevisiae, Penicillium chrysogenum
Protein: gene Pc22g24830 [Penicillium chrysogenum]
Natural substrates and products: oxaloacetate + H2O -> oxalate + acetate [Penicillium chrysogenum]
Metals and ions: Mn2+ (required) [Penicillium chrysogenum]
Function: malfunction (deletion of gene Pc22g28430 in Penicillium chrysogenum leads to complete elimination of oxalate production, whilst improving yields of the cephalosporin precursor adipoyl-6-aminopenicillinic acid) [Penicillium chrysogenum]; physiological function (oxaloacetate hydrolase is generally responsible for oxalate production in filamentous fungi) [Penicillium chrysogenum]
pH optimum: 7.5 (assay at) [Penicillium chrysogenum]
Temperature optimum: 25 °C (assay at) [Penicillium chrysogenum]
Cloning: gene Pc22g24830, DNA and amino acid sequence determination and analysis, cloning in Escherichia coli strain DH5alpha, functional expression in Saccharomyces cerevisiae strain IME043, IME046, and IME047 [Penicillium chrysogenum]
Names used: OAH [Penicillium chrysogenum]; oxaloacetate hydrolase [Penicillium chrysogenum]

Chen, C.; Sun, Q.; Narayanan, B.; Nuss, D.L.; Herzberg, O. Structure of oxalacetate acetylhydrolase, a virulence factor of the chestnut blight fungus (2010), J. Biol. Chem., 285, 26685-26696.
Organisms: Cryphonectria parasitica
Protein: OAH1 (D5LIR7) (gene oah is a single gene)
Natural substrates and products: oxaloacetate + H2O -> oxalate + acetate
Substrates and products: OAH also exhibits C-C bond cleavagea activity with (2R,3S)-dimethylmalate with 1000fold lower efficacy compared to oxaloacetate hydrolysis. Structural features of substrate binding, overview; oxaloacetate + H2O -> oxalate + acetate (oxalate binds in a planar conformation, but the gating loop is largely disordered)
Metals and ions: Ca2+ (required, in addition to the active site metal cofactors, two additional Ca2+-binding sites mediate intermolecular interactions); Mg2+ (can partially substitute for Mn2+); Mn2+ (required, active site metal ion)
Inhibitors (-): 3,3-difluorooxalacetate (a mechanism-based inhibitor that binds in a gem-diol form analogous to the oxalacetate intermediate/transition state, binding structure, overview)
KM: steady-state kinetic constants for divalent metal-activated OAH from; 0.134 mM for oxaloacetate (in presence of Mg2+, pH 7.5, 25°C); 0.48 mM for oxaloacetate (in presence of Mn2+, pH 7.5, 25°C); 1.248 mM for oxaloacetate (in presence of Ca2+, pH 7.5, 25°C)
kcat: 1.9 s-1 for oxaloacetate (in presence of Ca2+, pH 7.5, 25°C); 3.6 s-1 for oxaloacetate (in presence of Mg2+, pH 7.5, 25°C); 35.2 s-1 for oxaloacetate (in presence of Mn2+, pH 7.5, 25°C)
Function: evolution (oxalacetate acetylhydrolase is a member of the phosphoenolpyruvate mutase/isocitrate lyase superfamily); malfunction (knockout of the oah gene in Cryphonectria parasitica, the chestnut blight fungus, reduces the ability of the fungus to form cankers on chestnut trees); physiological function (oxalacetate acetylhydrolase plays a key role in virulence)
Subunits: an active site gating loop exhibits conformational disorder in the ligand-free structure; tetramer (OAH assembles into a dimer of dimers with each subunit exhibiting an (alpha/beta)8 barrel fold and each pair swapping the 8th alpha-helix)
pH optimum: 7.5 (assay at)
Temperature optimum: 25 °C (assay at)
Crystal structure: OAH alone, in complex with a inhibitor 3,3-difluorooxalacetate, and in complex with reaction product oxalate, soaking of ligand-free OAH crystals in solution containing 0.2 M MnCl2 or 0.2 M MgCl2, 10 mM CaCl2, 2 mM 3,3-difluorooxalacetate, 0.1 M Na-HEPES, pH 7.5, and 30% v/v PEG 400 for 5-10 min yielded the desired enzyme inhibitor complex, X-ray diffraction structure determination and analysis at resolution limit of 1.30, 1.55, and 1.65 A , respectively, molecular replacement
Names used: OAH; oxalacetate acetylhydrolase

Kobayashi, K.; Hattori, T.; Honda, Y.; Kirimura, K. Oxalic acid production by citric acid-producing Aspergillus niger overexpressing the oxaloacetate hydrolase gene oahA (2014), J. Ind. Microbiol. Biotechnol., 41, 749-756.
Organisms: Aspergillus niger, Aspergillus niger CBS 513.88, Aspergillus niger WU-2223L
Protein: An07g08390 (A2QP68), Q2L886, Q7Z986 (An07g08390 (A2QP68): gene An07g08390; Q2L886: gene An15g07720; Q7Z986: gene oah) [Aspergillus niger]; An07g08390 (A2QP68), Q2L886 (An07g08390 (A2QP68): gene An07g08390; Q2L886: gene An15g07720) [Aspergillus niger CBS 513.88]; Q7Z986 (gene oah) [Aspergillus niger WU-2223L]
Natural substrates and products: oxaloacetate + H2O -> oxalate + acetate [Aspergillus niger, Aspergillus niger WU-2223L]
Variants: construction of an oxalic acid hyperproducing strain based on strain WU-2223L, method optimization [Aspergillus niger]
Cloning: gene An07g08390, DNA and amino acid sequence determination and analysis [Aspergillus niger]; gene An15g07720, DNA and amino acid sequence determination and analysis [Aspergillus niger]; gene oah, cloned from strain WU-2223L, recombinant overexpression in Aspergillus strain WU-2223L, construction of plasmids pDOAHPTR-1 and pNANOAH-1 for enzyme overexpression in strainWU-2223L [Aspergillus niger]
Names used: OAH [Aspergillus niger]; OAH-like protein [Aspergillus niger]

Liang, X.; Liberti, D.; Li, M.; Kim, Y.T.; Hutchens, A.; Wilson, R.; Rollins, J.A. Oxaloacetate acetylhydrolase gene mutants of Sclerotinia sclerotiorum do not accumulate oxalic acid, but do produce limited lesions on host plants (2015), Mol. Plant Pathol., 16, 559-571.
Organisms: Sclerotinia sclerotiorum, Sclerotinia sclerotiorum 1980
Protein: SS1G_08218 (A7ESB3) (gene Ss-oah1) [Sclerotinia sclerotiorum, Sclerotinia sclerotiorum 1980]
Natural substrates and products: oxaloacetate + H2O -> oxalate + acetate [Sclerotinia sclerotiorum, Sclerotinia sclerotiorum 1980]
Function: malfunction (gene deletion DELTAss-oah1 mutants do not accumulate oxalate in culture or during plant infection. The defect in oxalate accumulation is fully restored on reintroduction of the wild-type Ss-oah1gene. The DELTAss-oah1 mutants are deficient in compound appressorium and sclerotium development and exhibit a severe radial growth defect on medium buffered at neutral pH. On a variety of plant hosts, the DELTAss-oah1 mutants establish very restricted lesions in which the infectious hyphae gradually lose viability. Cytological comparisons of wild-type and DELTAss-oah1 infections reveal low and no oxalate accumulation, respectively, in subcuticular hyphae. Both wild-type and mutant hyphae exhibit a transient association with viable host epidermal cells at the infection front. DELTAss-oah1 mutants exhibit significantly attenuated virulence, e.g. in infected soybean leaves. Lesions generated by the GFP-labelled DELTAss-oah1 mutants expand slowly and are delimited within 3 days) [Sclerotinia sclerotiorum]; physiological function (oxalate biogenesis in Sclerotinia. sclerotiorum appears to rely exclusively on oxaloacteate hydrolase-mediated C-C cleavage of oxaloacetate. During pathogenesis, oxalic acid accumulation is critical to the broad host range necrotrophic pathogenicity) [Sclerotinia sclerotiorum]
Source tissue: leaf [Sclerotinia sclerotiorum]
Variants: generation of gene deletion DELTAss-oah1 mutants [Sclerotinia sclerotiorum]
Cloning: gene gene Ss-oah1, DNA and amino acid sequence determination and analysis, PCR-based genome walking [Sclerotinia sclerotiorum]
Names used: OAH [Sclerotinia sclerotiorum]

Hisamori, H.; Watanabe, T.; Suzuki, S.; Okawa, K.; Sakai, H.; Yoshimura, T.; Umezawa, T.; Hattori, T. Cloning and expression analysis of a cDNA encoding an oxaloacetate acetylhydrolase from the brown-rot fungus Fomitopsis palustris (2013), Sustainable Humanosphere, 9, 57-64.
Organisms: Fomitopsis palustris
Protein: FpOAH (M5AIH9) (gene oahA)
Natural substrates and products: oxaloacetate + H2O -> oxalate + acetate
Metals and ions: Mn2+ (required)
Function: metabolism (the organism contains two oxalate-producing enzymes: oxaloacetate acetylhydrolase, which catalyzes hydrolysis of oxaloacetate, and cytochrome c dependent glyoxylate dehydrogenase, which catalyzes dehydrogenation of glyoxylate. Oxaloacetate is regarded as the predominant precursor for oxalate, because it shows greater activity compared to the dependent glyoxylate dehydrogenase)
Source tissue: mycelium
pH optimum: 7.6 (assay at)
Temperature optimum: 30 °C (assay at)
Cloning: gene oahA, phylogenetic tree, recombinant expression in Escherichia coli strain BL21(DE3)
Names used: FpOAH; OAH

Gao, Y.; Feng, M.; Ying, S. Oxaloacetate hydrolase gene links the cytoplasmic route of oxalate formation to differentiation and virulence of entomopathogenic fungus Beauveria bassiana (2018), J. Asia Pac. Entomol., 21, 211-216 .
Organisms: Beauveria bassiana, Beauveria bassiana ARSEF 2860
Protein: BBA_06346 (J4UKL8) [Beauveria bassiana, Beauveria bassiana ARSEF 2860]
Function: malfunction (disruption of oxaloacetate hydrolase gene results in a slight decrease (~30%) in oxalate production, but has no significant influence on fungal growth. The mutant strain displays a significant delay at early stage of conidial development, and a significant defect in dimorphic transition. Additionally, bioassay using the greater waxmoth as host indicated a slight (about 20%) decrease in mortality caused by the gene disruption strain) [Beauveria bassiana]; physiological function (the oxaloacetate hydrolase gene connects the cytoplasmic route of oxalate production to fungal development and virulence) [Beauveria bassiana]
Names used: BbOAH [Beauveria bassiana]; oxaloacetate hydrolase [Beauveria bassiana]

Yoshioka, I.; Kobayashi, K.; Kirimura, K. Overexpression of the gene encoding alternative oxidase for enhanced glucose consumption in oxalic acid producing Aspergillus niger expressing oxaloacetate hydrolase gene (2019), J. Biosci. Bioeng., 129, 172-176 .
Organisms: Aspergillus niger
Natural substrates and products: oxaloacetate + H2O -> oxalate + acetate
Cloning: OA-producing strain EOAH-1, generated by overexpression of the oxaloacetate hydrolase gene oahA in Aspergillus niger WU-2223L, produces 28 g/l oxalate from 30 g/l glucose during the 9-day cultivation period
Names used: OAH; oxaloacetate hydrolase